alpha-D-glucose 1,6-phosphomutase
KEGG reaction R08639

Equation:
D-Glucose 1-phosphate <=> D-Glucose 6-phosphate

Compounds:
  D-Glucose 6-phosphate (C00092, C6H13O9P)
  D-Glucose 1-phosphate (C00103, C6H13O9P)

Substrate-product pairs:
  D-Glucose 6-phosphate / D-Glucose 1-phosphate (RC00408)

Pathways:
  Starch and sucrose metabolism (map00500)
  Streptomycin biosynthesis (map00521)
  Metabolic pathways (map01100)
  Biosynthesis of secondary metabolites (map01110)

Modules:
  Glycogen degradation, glycogen => glucose-6P (M00855)

Enzymes:
  2.7.5.2 Transferred to (EC 5.4.2.2)
  phosphoglucomutase (glucose-cofactor) (EC 5.4.2.5)

Orthologs:
  phosphoglucomutase (pgm, K01835): human PGM1; budding yeast PGM1, PGM2, PRM15; Arabidopsis PGM3, PGM2, PGM; E. coli pgm
  phosphomannomutase / phosphoglucomutase (pmm-pgm, K15778)
